Nicotinate and nicotinamide metabolism in Xylella fastidiosa
Subsystem of Oliveira2022 - GSM Model of the Xylella fastidiosa’s_iMS508 (BioModels MODEL2205020002), a genome-scale metabolic model of Xylella fastidiosa. It holds 16 reactions and 11 genes.

1. ATP+NicotinateD-ribonucleotide=>Diphosphate+Deamino-NAD+, EC 2.7.7.18
   ATP + Nicotinate D-ribonucleotide -> Deamino-NAD+ + Diphosphate  (periplasmic)
   Genes: B9J09_RS04015

2. NAD++H2O=>AMP+NicotinamideD-ribonucleotide+H+, EC 3.6.1.9, 3.6.1.22
   NAD+ + H2O -> Nicotinamide D-ribonucleotide + AMP + H+  (cytoplasmic)
   Genes: B9J09_RS09080

3. NicotinamideD-ribonucleotide+H2O+H+=>Nicotinamide-beta-riboside+Orthophosphate, EC 3.1.3.5
   Nicotinamide D-ribonucleotide + H2O + H+ -> Nicotinamide-beta-riboside + Orthophosphate  (cytoplasmic)
   Genes: B9J09_RS10210 or B9J09_RS04440

4. ATP+NicotinamideD-ribonucleotide+H+=>Diphosphate+NAD+, EC 2.7.7.1, 2.7.7.18
   Nicotinamide D-ribonucleotide + ATP + H+ -> Diphosphate + NAD+  (cytoplasmic)
   Genes: B9J09_RS04015

5. NicotinamideD-ribonucleotide+H2O+H+=>NicotinateD-ribonucleotide+Ammonia, EC 3.5.1.42
   Nicotinamide D-ribonucleotide + H2O + H+ -> Ammonia + Nicotinate D-ribonucleotide  (cytoplasmic)
   Genes: B9J09_RS00355

6. ATP+NicotinateD-ribonucleotide=>Diphosphate+Deamino-NAD+, EC 2.7.7.1, 2.7.7.18
   Nicotinate D-ribonucleotide + ATP -> Diphosphate + Deamino-NAD+  (cytoplasmic)
   Genes: B9J09_RS04015

7. ATP+Deamino-NAD++L-Glutamine+H2O=>AMP+Diphosphate+NAD++L-Glutamate, EC 6.3.5.1
   L-Glutamine + Deamino-NAD+ + ATP + H2O -> Diphosphate + AMP + NAD+ + L-Glutamate  (cytoplasmic)
   Genes: B9J09_RS04865

8. ATP+Deamino-NAD++Ammonia=>AMP+Diphosphate+NAD+, EC 6.3.5.1, 6.3.1.5
   Ammonia + Deamino-NAD+ + ATP -> Diphosphate + AMP + NAD+  (cytoplasmic)
   Genes: B9J09_RS04865

9. Deamino-NAD++H2O=>AMP+NicotinateD-ribonucleotide, EC 3.6.1.9, 3.6.1.22
   Deamino-NAD+ + H2O -> AMP + Nicotinate D-ribonucleotide  (cytoplasmic)
   Genes: B9J09_RS09080

10. NicotinateD-ribonucleotide+H2O=>NicotinateD-ribonucleoside+Orthophosphate, EC 3.1.3.5
   Nicotinate D-ribonucleotide + H2O -> Nicotinate D-ribonucleoside + Orthophosphate  (cytoplasmic)
   Genes: B9J09_RS04440 or B9J09_RS10210

11. NicotinateD-ribonucleotide+Diphosphate+ADP+Orthophosphate=>Nicotinate+5-Phospho-alpha-D-ribose1-diphosphate+ATP+H2O+H+, EC 6.3.4.21
   Diphosphate + ADP + Nicotinate D-ribonucleotide + Orthophosphate -> ATP + H2O + 5-Phospho-alpha-D-ribose 1-diphosphate + H+ + Nicotinate  (cytoplasmic)
   Genes: B9J09_RS09195

12. Quinolinate+5-Phospho-alpha-D-ribose1-diphosphate+H+=>NicotinateD-ribonucleotide+Diphosphate+CO2, EC 2.4.2.19
   Quinolinate + 5-Phospho-alpha-D-ribose 1-diphosphate + H+ -> Diphosphate + CO2 + Nicotinate D-ribonucleotide  (cytoplasmic)
   Genes: B9J09_RS05055

13. ATP+NicotinamideD-ribonucleotide+H+=>Diphosphate+NAD+, EC 2.7.7.18
   ATP + Nicotinamide D-ribonucleotide + H+ -> NAD+ + Diphosphate  (periplasmic)
   Genes: B9J09_RS04015

14. L-Aspartate+Oxygen=>Iminoaspartate+Hydrogenperoxide, EC 1.4.3.16
   Oxygen + L-Aspartate -> Iminoaspartate + Hydrogen peroxide  (cytoplasmic)
   Genes: B9J09_RS05060

15. Iminoaspartate+Glyceronephosphate=>Quinolinate+2H2O+Orthophosphate, EC 2.5.1.72
   Iminoaspartate + Glycerone phosphate -> Quinolinate + Orthophosphate + 2 H2O  (cytoplasmic)
   Genes: B9J09_RS05065

16. ATP+NAD+=>ADP+NADP+, EC 2.7.1.23
   ATP + NAD+ -> NADP+ + ADP  (cytoplasmic)
   Genes: B9J09_RS04435